Reaction: 1,2-Diacyl-sn-glycerol(22:6(4Z,7Z,10Z,13Z,16Z,19Z)/18:0) (MNXM1091579) + CDP-ethanolamine (MNXM1103456) = Phosphatidylethanolamine(22:6(4Z,7Z,10Z,13Z,16Z,19Z)/18:0) (MNXM1093914) + CMP (MNXM1103302)
Not balanced or not checked.
Compounds:
- 1,2-Diacyl-sn-glycerol(22:6(4Z,7Z,10Z,13Z,16Z,19Z)/18:0) (MNXM1091579; biggM:12dgr226n3180)
- CDP-ethanolamine (MNXM1103456; chebi:57876), C11H19N4O11P2, charge -1, SMILES NC1=NC(=O)N([C@@H]2O[C@H](COP(=O)([O-])OP(=O)([O-])OCC[NH3+])[C@@H](O)[C@H]2O)C=C1
- Phosphatidylethanolamine(22:6(4Z,7Z,10Z,13Z,16Z,19Z)/18:0) (MNXM1093914; biggM:pe226n3180)
- CMP (MNXM1103302; chebi:60377), C9H12N3O8P, charge -2, SMILES NC1=NC(=O)N([C@@H]2O[C@H](COP(=O)([O-])[O-])[C@@H](O)[C@H]2O)C=C1

The same reaction in each source database:
- BiGG: CMP C9H12N3O8P + H+ + Phosphatidylethanolamine(22:6(4Z,7Z,10Z,13Z,16Z,19Z)/18:0) = CDPethanolamine C11H19N4O11P2 + 1,2-Diacyl-sn-glycerol(22:6(4Z,7Z,10Z,13Z,16Z,19Z)/18:0)

Names: CDP-ethanolamine: diacylglycerol ethanolamine phosphotransferase (22:6(4Z,7Z,10Z,13Z,16Z,19Z)/18:0)

Source identifiers: BiGG ETHAPT_DHA_STC_c
MetaNetX MNXR156207
